FLC3 (SGD:S000003107)
Organism: Saccharomyces cerevisiae S288C
Type: Gene Ontology causal activity model

Annotated activities:
- FLC3 has FAD transmembrane transporter activity [PMID 16717099]
- FLC3 acts in transmembrane transport [PMID 16717099]
- FLC3 acts in sphingolipid biosynthetic process [PMID 27462707]
- FLC3 acts in FAD transport [PMID 16717099]
Other statements:
- FLC3 (located in endoplasmic reticulum) [PMID 16717099]
- FLC3 (located in mitochondrion) [PMID 14576278]